CellML model, repository biosimulations/biosimulations-physiome: The Defibrillation Beeler-Reuter Model

Publication: PMID 10396895

ABSTRACT: The goal of this simulation study is to examine, in a sheet of myocardium, the contribution of anode and cathode break phenomena in terminating a spiral wave reentry by the defibrillation shock. The tissue is represented as a homogeneous bidomain with unequal anisotropy ratios. Two case studies are presented in this article: tissue that can electroporate at high levels of transmembrane potential, and model tissue that does not support electroporation. In both cases, the spiral wave is initiated via cross-field stimulation of the bidomain sheet. The extracellular defibrillation shock is delivered via two small electrodes located at opposite tissue boundaries. Modifications in the active membrane kinetics enable the delivery of high-strength defibrillation shocks. Numerical solutions are obtained using an efficient semi-implicit predictor-corrector scheme that allows one to execute the simulations within reasonable time. The simulation results demonstrate that anode and/or cathode break excitations contribute significantly to the activity during and after the shock. For a successful defibrillation shock, the virtual electrodes and the break excitations restrict the spiral wave and render the tissue refractory so it cannot further maintain the reentry. The results also indicate that electroporation alters the anode/cathode break phenomena, the major impact being on the timing of the cathode-break excitations. Thus, electroporation results in different patterns of transmembrane potential distribution after the shock. This difference in patterns may or may not result in change of the outcome of the shock.
The original paper reference is cited below:
Anode/cathode make and break phenomena during defibrillation: Does electroporation make a difference?, Skouibine, K., Trayanova, N., Moore, P. 1999, IEEE Transactions on Biomedical Engineering, 46, 769-777. PubMed ID: 10396895

Component membrane
  values: V = -86.9 mV, C = 0.01 uF per mm2
  d(V)/dtime = (I_stim - (i_Na + i_s + i_x1 + i_K1)) / C
Component fast_sodium_current
  values: g_Na = 0.15 mS per mm2, E_Na = 40 mV
  i_Na = g_Na * m^3 * h * (V - E_Na)
Component fast_sodium_current_m_gate
  values: m = 0
  alpha_m = {890.944 * exp(0.0486479 * V - 4.86479) / (1 + 5.93963 * exp(0.0486479 * V - 4.86479)) if V > 100; otherwise 0.9 * (V + 42.65) / (1 - exp((-0.22) * V - 9.383))}
  beta_m = {1.437 * exp((-0.085) * V - 3.37875) if V > -85; otherwise 100 / (1 + 0.486479 * exp(0.25975 * V + 22.0788))}
  d(m)/dtime = alpha_m * (1 - m) - beta_m * m
Component fast_sodium_current_h_gate
  values: h = 0.99
  alpha_h = {0.1 * exp((-0.193) * V - 15.3725) if V > -90; otherwise -12.0663 - 0.14226 * V}
  beta_h = 1.7 / (1 + exp((-0.095) * V - 1.9475))
  d(h)/dtime = alpha_h * (1 - h) - beta_h * h
Component time_independent_outward_current
  i_K1 = 0.0035 * (4 * (exp(0.04 * (V + 85)) - 1) / (exp(0.08 * (V + 53)) + exp(0.04 * (V + 53))) + 0.2 * (V + 23) / (1 - exp((-0.04) * (V + 23))))
Component time_dependent_outward_current
  i_x1 = x1 * 0.008 * (exp(0.04 * (V + 77)) - 1) / exp(0.04 * (V + 35))
Component time_dependent_outward_current_x1_gate
  values: x1 = 0
  alpha_x1 = {151.799 * exp(0.0654679 * V - 26.1871) / (1 + 1.51799 * exp(0.0654679 * V - 26.1871)) if V > 400; otherwise 0.0005 * exp(V * 0.083 + 4.15) / (1 + exp(0.057 * V + 2.85))}
  beta_x1 = 0.0013 * exp(V * (-0.06) - 1.2) / (1 + exp((-0.04) * V - 0.8))
  d(x1)/dtime = alpha_x1 * (1 - x1) - beta_x1 * x1
Component slow_inward_current
  values: g_s = 0.0009 mS per mm2, Cai = 0.0001 concentration units
  E_s = -82.3 - 13.0287 * ln(Cai * 0.001)
  i_s = g_s * d * f * (V - E_s)
  d(Cai)/dtime = {0 if V > 200; otherwise i_s * (-0.01) + 0.07 * (0.0001 - Cai)}
Component slow_inward_current_d_gate
  values: d = 0, R_d = 1
  alpha_d = 0.095 * exp(-(V - 5) / 100) / (1 + exp(-(V - 5) / 13.89))
  beta_d = 0.07 * exp(-(V + 44) / 59) / (1 + exp((V + 44) / 20))
  d(d)/dtime = alpha_d / R_d * (1 - d) - beta_d * d
Component slow_inward_current_f_gate
  values: f = 1, R_f = 1
  alpha_f = 0.012 * exp(-(V + 28) / 125) / (1 + exp((V + 28) / 6.67))
  beta_f = 0.0065 * exp(-(V + 30) / 50) / (1 + exp(-(V + 30) / 5))
  d(f)/dtime = alpha_f / R_f * (1 - f) - beta_f * f